Recent Advances in Postharvest Application of Exogenous Phytohormones for Quality Preservation of Fruits and Vegetables
Recent Advances in Postharvest Application of Exogenous Phytohormones for Quality Preservation of Fruits and Vegetables. Sbulelo Mwelase, et al. Plants (Basel). 2024 Nov;13(22). PMC11598769, F2

Ethylene biosynthesis pathway, adapted from [116]
